Pathway figure: Schematic diagram about working model of YTHDC1
Paper: Upregulated YTHDC1 mediates trophoblastic dysfunction inducing preterm birth in ART conceptions through enhanced RPL37 translation. Wei Li, et al. Cell Mol Life Sci. 2025 Dec;82(1). PMC11671673, F8
Text mining of the figure suggests these Homo sapiens genes: EIF3A, YTHDC1, RXRA, RPL37, PIK3R3

Caption: The schematic diagram about working model of YTHDC1. Estradiol (E2) promoted YTHDC1 expression through RXRA upregulation. Elevated YTHDC1 upregulated the expression of RPL37 by promoting the binding of YTHDC1 to m6A-modified RPL37 mRNA, thereby augmenting total mRNA translation and indirectly modulated the JAK/STAT/PIK3R3 signaling pathway in trophoblastic cells
